Relations of Homo sapiens RPS8P10 in Comparative Toxicogenomics Database, through Pathway Commons

RPS8P10 is affected by chloropicrin [PMID 26352163, 28476498]; dioxygen [PMID 24236059].